Caption: Schematic drawing of the hypothetical metabolic routes (glycolysis, Krebs, and glyoxylate cycles), modified from Tabak et al. (), involved in succinate accumulation in the Klsdh1Δ mutant. The major sources of NAD(P)H production during growth on glucose and lactate are indicated. The pentose phosphate shunt has been included because in K. lactis this pathway is probably constitutively operative. The NADPH produced in this pathway can be reoxidized directly via mitochondrial membrane dehydrogenase; ACS, PDC, MLS, and ICL indicate the genes coding for the following activities, respectively: acetyl-coA synthetase, pyruvate decarboxylase, malate synthase, and isocitrate lyase. LDH indicates the mitochondrial activities responsible for lactate oxidation encoded by the KlCYB2 and KlDLD1 genes. PDH, pyruvate dehydrogenase complex. To indicate the block in the SDH route, SDH has been crossed out (×).
Paper: The Deletion of the Succinate Dehydrogenase Gene KlSDH1 in Kluyveromyces lactis Does Not Lead to Respiratory Deficiency. Michele Saliola, et al. Eukaryot Cell. 2004 Jun;3(3):589-597. PMC420140, FIG. 8
Pathway figure: Schematic drawing of the hypothetical metabolic routes (glycolysis, Krebs, and glyoxylate cycles), modified from Tabak et al
